Kinetic measurements of one enzymatic reaction
Aneurinibacillus thermoaerophilus: dTDP-4-dehydrorhamnose reductase (EC 1.1.1.133), rmlD (Q93F84). Source: Homologs of the Rml enzymes from Salmonella enterica are responsible for dTDP-beta-L-rhamnose biosynthesis in the gram-positive thermophile Aneurinibacillus thermoaerophilus DSM 10155 (PMID 12147463).
  - reverse direction; rate law Michaelis-Menten; recombinant; pH 7, 25 °C; concentration(NADPH) 3.6e-06 to 7.3e-05 M, Km(NADPH) 7.6e-06 ± 1.5e-06 M, kcat 2.3 ± 0.14 s^-1
Salmonella typhimurium: dTDP-4-dehydrorhamnose reductase (EC 1.1.1.133).
  - reverse direction; rate law Michaelis-Menten; recombinant; pH 6.5; Km(dTDP-4-dehydro-beta-L-rhamnose) 0.00011 ± 2e-05 M, concentration(unknown compound) 1.47e-12 M, concentration(NADPH) 7.2e-05 M, concentration(Mg2+) 0.01 M
Salmonella typhimurium: dTDP-4-dehydrorhamnose reductase (EC 1.1.1.133), rfbD (P26392). Source: Characterization of dTDP-4-dehydrorhamnose 3,5-epimerase and dTDP-4-dehydrorhamnose reductase, required for dTDP-L-rhamnose biosynthesis in Salmonella enterica serovar Typhimurium LT2 (PMID 10455186).
  - reverse direction; rate law Michaelis-Menten; recombinant; pH 7, 25 °C; concentration(NADPH) 0.000109 M, concentration(unknown compound) 7.5e-09 M, Km(NADPH) 1.3e-05 ± 2e-06 M, concentration(dTDP-4-dehydro-beta-L-rhamnose) 0.00018 M, kcat 29 ± 1.1 s^-1
  - reverse direction

Reaction: NADP+ + dTDP-L-rhamnose <-> H+ + NADPH + dTDP-4-dehydro-beta-L-rhamnose (SABIO-RK)
Pathways: Amino sugar and nucleotide sugar metabolism; Biosynthesis of nucleotide sugars; Biosynthesis of secondary metabolites; Metabolic pathways; O-Antigen nucleotide sugar biosynthesis; Polyketide sugar unit biosynthesis; Streptomycin biosynthesis
KEGG Reaction: R02777